Caption: ROS regulation of signaling pathways in cancer. ROS has been demonstrated to regulate signaling pathways in cancer. Increase in ROS such as H2O2 activates PI3K/Akt signaling pathway through the inhibition of PTEN, resulting in constitutive activation of PI3K/Akt that contributes to cell survival and proliferation in cancer. Similarly, ASK-1, a kinase in the MAPK signaling cascade, is displaced from Trx-ASK1 complex under oxidative stress. ASK-1 subsequently activates downstream p38 and JNK, leading to apoptosis and autophagy. Redox-mediated inactivation of PP2A was reported to sustain NF-κB activation, Bcl-2 phosphorylation at Ser70, and Myc phosphorylation at Ser62, leading to cell migration and invasion, inhibition of DNA damage and cell proliferation, respectively. Figure created with biorender.com.
Paper: Interplay between Mitochondrial Metabolism and Cellular Redox State Dictates Cancer Cell Survival. Brittney Joy-Anne Foo, et al. Oxid Med Cell Longev. 2021;2021:1341604. PMC8580634, F2
Pathway figure: Interplay between Mitochondrial Metabolism and Cellular Redox State Dictates Cancer Cell Survival
